Pathway figure: Pronounced Metabolic Changes in Adaptation to Biofilm Growth by Streptococcus pneumoniae
Paper: Pronounced Metabolic Changes in Adaptation to Biofilm Growth by Streptococcus pneumoniae . Raymond N. Allan, et al. PLoS One. 2014;9(9):e107015. PMC4154835, F6

Caption: Based on iTRAQ expression data comparing mid-exponential planktonic cultures to day 7 biofilms. Highlighting the arginine deiminase (ADI) pathway consisting of arginine deiminase (arcA), ornithine carbamoyltransferase (arcB) and carbamate kinase (arcC), and components of L-aspartate metabolism consisting of adenylosuccinate synthetase (purA), aspartate aminotransferase (aspC), asparagine synthetase (asnA), and glutamate dehydrogenase (gdhA).
